Organism: Klebsiella pneumoniae

Member: UTP--glucose-1-phosphate uridylyltransferase, gene galF, UniProt Q48447, EC 2.7.7.9
  alpha-D-glucose 1-phosphate + UTP + H(+) = UDP-alpha-D-glucose + diphosphate [RHEA:19889]

Pathway: nucleotide-sugar metabolism (carbohydrate metabolism) in Klebsiella pneumoniae.
